HcpR regulon
Bacteroides ovatus ATCC 8483, RegPrecise 3

Biological process: Nitrosative stress response
Effector: Nitric oxide
Regulator family: CRP
Regulator locus tag: BACOVA_02391
Regulog: HcpR - Bacteroidaceae
Regulator type: Transcription factor
Regulation mode: activator
Size: 1 genes in 1 operons
Method: comparative genomics reconstruction; positions are relative to the first gene's start codon

Regulated operons:
- hcp. Site: TTGTAACATTGGTTACAG at -91 (score 6). Genes: hcp (BACOVA_02390): Hydroxylamine reductase (EC 1.7.-.-).
